# LN18
Organism: Homo sapiens
Source: CSPA celltype, cell type

Members (494):
ABCA1, ABCA2, ABCA5, ABCB1, ABCC1, ABCC2, ABCC5, ACP2, ACVR1, ADAM10, ADAM15, ADAM17, ADCY3, ADCY9, ADGRA2, ADGRA3, ADGRE2, ADGRE5, ADGRF5, ADGRG1, ADGRG6, ADGRL2, ADRB2, AGPS, AKAP11, ALCAM, AMIGO1, AMIGO2, ANO6, ANPEP, ANTXR1, APLP1, APLP2, APMAP, ASPH, ATG9A, ATP1B1, ATP1B2, ATP1B3, ATP6AP1, ATP6V0A1, ATRN, AXL, B4GALT3, B4GAT1, BACE1, BCAM, BPNT2, BSG, BST2
BTN2A1, C1orf159, CA12, CACHD1, CACNA2D1, CADM1, CADM4, CALU, CAPNS1, CCDC126, CD109, CD200, CD274, CD276, CD302, CD36, CD44, CD46, CD47, CD58, CD59, CD63, CD68, CD69, CD70, CD82, CD96, CDH10, CDH2, CDH6, CDH9, CELSR1, CELSR2, CELSR3, CEMIP2, CLDN12, CLDND1, CLEC2B, CLMP, CLPTM1, CLU, CNNM2, CNNM3, CNNM4, CNTFR, COL5A1, COL6A2, COL6A3, COLEC12, CP
CPD, CPM, CSF1, CSPG5, CTSD, CXCL16, DAG1, DCBLD1, DCBLD2, DCHS1, DDR2, DISP2, DMTF1, DNASE1L1, DPP4, DSG2, ECE1, EFCAB14, EFNA5, EFNB1, EFNB3, EGFR, ELFN2, ELOVL4, EMC1, EMILIN1, EMP1, EMP3, ENG, ENPEP, ENPP1, EPHA2, EPHA3, EPHB2, EPHB4, ERAP2, ERBB2, EVI2A, F11R, F2R, F3, FAM171A1, FAM171A2, FAM174A, FAM174B, FAM234A, FAM234B, FAS, FAT1, FAT4
FBN1, FGFR1, FGFRL1, FKBP10, FKRP, FLRT1, FLRT2, FN1, FOLR1, GBA1, GDPD5, GGT1, GGT5, GLG1, GLT8D1, GNPTAB, GOLM1, GOLM2, GPC1, GPR107, GPR155, GPR39, GPRC5A, GUSB, HEG1, HFE, HLA-DPB1, HNRNPK, HS2ST1, HSP90B1, HSPA8, HSPD1, HSPG2, HYAL2, HYOU1, ICAM1, ICAM2, ICAM3, ICAM5, ICOSLG, IFNAR1, IFNAR2, IFNGR1, IGF1R, IGF2R, IGSF3, IGSF8, IL10RB, IL13RA1, IL17RA
IL1R1, IL1R2, IL27RA, IL3RA, IL6ST, IL7R, INSR, ITFG1, ITGA1, ITGA2, ITGA2B, ITGA3, ITGA5, ITGA6, ITGAV, ITGB1, ITGB4, ITGB5, JAG1, JAM2, JAM3, KCNE3, KIAA0319L, KIAA1549, KIRREL1, KITLG, KRT1, L1CAM, LAMA4, LAMA5, LAMB1, LAMC1, LAMP1, LAMP2, LGALS3BP, LIFR, LMAN2, LMBRD1, LMBRD2, LMF2, LNPEP, LRP1, LRP4, LRRC4B, LRRC8A, LRRC8B, LSAMP, LTBP1, LTBR, LY75
M6PR, MCAM, MERTK, MET, MFAP3, MFGE8, MGAT5, MICA, MICB, MILR1, MME, MMP13, MPZL1, MPZL2, MRC2, MSLN, MYORG, NAALADL2, NCAM1, NCAM2, NCR3LG1, NCSTN, NECTIN1, NECTIN2, NECTIN3, NEO1, NMUR1, NPC1, NPR2, NPTN, NRCAM, NRP1, NT5E, NTM, NTNG1, OLR1, OSCAR, OSMR, P2RX7, P4HA2, PA2G4, PACC1, PANX1, PCDH18, PCDH7, PCDH9, PCDHGB1, PCDHGC3, PDE4B, PDGFRA
PDGFRB, PFN1, PGAP6, PIEZO1, PKM, PLAU, PLAUR, PLD3, PLOD2, PLOD3, PLPP2, PLTP, PLXNA1, PLXNB1, PLXNB2, PLXND1, POSTN, PPIB, PRNP, PROCR, PRSS23, PTGER2, PTGFRN, PTGS2, PTK7, PTPRF, PTPRG, PTPRJ, PTPRK, PTPRM, PTPRS, PVR, RAB5C, RALY, RCN1, RELL1, RNF13, ROBO1, RPL17, RPL18, RPL19, RPL21, RPL27A, RPL28, RPL3, RPL32, RPL35A, RPL37A, RPL9P8, RPLP2
RPS15A, RPS23, RTN4R, RYK, S1PR2, S1PR3, S1PR5, SCARB1, SCARB2, SCN2A, SCN4B, SDK1, SEL1L, SEMA4B, SEMA4C, SEMA4D, SEMA4G, SEMA7A, SERINC1, SERPINF1, SERPINH1, SEZ6L2, SGCB, SGCE, SGCZ, SIDT2, SIRPA, SLC11A2, SLC12A2, SLC12A5, SLC12A6, SLC12A9, SLC14A1, SLC19A1, SLC19A2, SLC1A3, SLC1A4, SLC1A5, SLC22A4, SLC22A5, SLC23A2, SLC26A2, SLC26A6, SLC29A1, SLC29A2, SLC29A4, SLC2A1, SLC2A4, SLC36A4, SLC38A1
SLC39A10, SLC39A14, SLC39A6, SLC3A2, SLC44A2, SLC45A4, SLC46A1, SLC4A7, SLC5A3, SLC6A6, SLC6A8, SLC6A9, SLC7A1, SLC7A2, SLC9A1, SLC9A7, SLCO4A1, SLIT2, SLIT3, SLITRK2, SLITRK6, SMO, SORCS1, SORL1, SORT1, SPPL2A, SPPL2B, SSR1, SSR2, STT3A, STT3B, SUCNR1, SUN2, SUSD2, SV2A, SYPL1, TCTN2, TEK, TENM1, TENM2, TENM3, TENM4, TFPI, TFRC, THBD, THBS1, THSD1, THY1, TIMP1, TLR3
TLR4, TM2D1, TM2D3, TM9SF1, TM9SF3, TMED4, TMED7, TMED9, TMEM132A, TMEM181, TMEM248, TMEM25, TMEM26, TMEM30A, TMEM63A, TMEM63B, TMEM87A, TMEM94, TMX3, TNC, TNFRSF21, TNFSF18, TSPAN13, TSPAN15, TSPAN3, TSPAN6, TTYH3, TXNDC15, TYRO3, ULBP2, UQCRC2, VAMP5, VASN, VCAM1, VDAC1, VDAC2, VSIG10, VSIR, VTN, WNT5A, XRCC6, YBX1, YBX3, ZNF844